Y87G2A.2, Protein Y87G2A.2 (Caenorhabditis elegans)

Lipid-related gene in the LIPID MAPS Proteome Database (LMP007798). Gene ID 173222. UniProt Q9U1Q5.

Synonyms: CELE_Y87G2A.2
GO function: acyl-CoA hydrolase activity (IEA)
GO process: acyl-CoA metabolic process (IEA)
Domains: Acyl-CoA thioesterase; HotDog domain